Differential expression and bioinformatics analysis of circRNA in osteosarcoma
Differential expression and bioinformatics analysis of circRNA in osteosarcoma. Yizhe Xi, et al. Biosci Rep. 2019 May 31;39(5):BSR20181514. PMC6522716, Figure 5

The signalling pathways of ‘phosphatidylinositol signalling system’ and ‘inositol phosphate metabolism’ indicate the modulation of tumour markers and are related to the outcomes of osteosarcoma.

Automatic matches of the figure's words to Homo sapiens gene names (unchecked): PTEN, PI3, KLHL27
